rhto: Biosynthesis of antibiotics (part 2 of 2)
Organism: Rhodotorula toruloides
276 reactions and 199 genes.

reaction | equation | compartment | EC | gene rule | PMID
r_0113: acetyl-CoA synthetase | acetate + ATP + CoA -> acetyl-CoA + AMP + diphosphate | mitochondrion | 6.2.1.1 | RHTO_08027 | -
r_0104: acetyl-CoA C-acetyltransferase | 2 acetyl-CoA -> acetoacetyl-CoA + CoA | mitochondrion | 2.3.1.9 | RHTO_00476 or RHTO_02048 or RHTO_02848 or RHTO_07118 | -
r_0560: hydroxymethylglutaryl CoA synthase | acetoacetyl-CoA + acetyl-CoA + H2O -> 3-hydroxy-3-methylglutaryl-CoA + CoA + H+ | mitochondrion | 2.3.3.10 | RHTO_02305 | -
r_0300: citrate synthase | acetyl-CoA + H2O + oxaloacetate -> citrate + CoA + H+ | mitochondrion | 2.3.3.1 | RHTO_06406 or RHTO_06409 | -
r_0302: citrate to cis-aconitate(3-) | citrate <-> cis-aconitate + H2O | mitochondrion | 4.2.1.3 | RHTO_00539 or RHTO_08030 | -
r_0280: cis-aconitate(3-) to isocitrate | cis-aconitate + H2O <-> isocitrate | mitochondrion | 4.2.1.3 | RHTO_00539 or RHTO_08030 | -
r_0658: isocitrate dehydrogenase (NAD+) | isocitrate + NAD -> 2-oxoglutarate + CO2 + NADH | mitochondrion | 1.1.1.41 | RHTO_01289 or RHTO_01290 or RHTO_06717 | -
r_0832: oxoglutarate dehydrogenase (lipoamide) | 2-oxoglutarate + H+ + lipoamide -> CO2 + S(8)-succinyldihydrolipoamide | mitochondrion | 1.2.4.2, 1.8.1.4, 2.3.1.61 | (RHTO_02312 and RHTO_07893 and RHTO_04225) or (RHTO_02312 and RHTO_07893 and RHTO_07860) or RHTO_07860 | -
r_0831: oxoglutarate dehydrogenase (dihydrolipoamide S-succinyltransferase) | CoA + S(8)-succinyldihydrolipoamide -> dihydrolipoamide + succinyl-CoA | mitochondrion | 1.2.4.2, 1.8.1.4, 2.3.1.61 | (RHTO_02312 and RHTO_07893 and RHTO_04225) or (RHTO_02312 and RHTO_07893 and RHTO_07860) or RHTO_07860 | -
r_0505: glycine-cleavage complex (lipoamide) | dihydrolipoamide + NAD -> H+ + lipoamide + NADH | mitochondrion | 1.2.4.2, 1.4.4.2, 1.8.1.4, 2.1.2.10, 2.3.1.61 | (RHTO_02312 and RHTO_07893 and RHTO_04225) or (RHTO_02312 and RHTO_07893 and RHTO_07860) or (RHTO_02808 and RHTO_01709 and RHTO_07893 and RHTO_06925) or RHTO_07860 | -
r_0504: glycine-cleavage complex (lipoamide) | H+ + L-glycine + lipoamide -> CO2 + S(8)-aminomethyldihydrolipoamide | mitochondrion | 1.4.4.2, 1.8.1.4, 2.1.2.10 | RHTO_02808 and RHTO_01709 and RHTO_07893 and RHTO_06925 | -
r_0509: glycine-cleavage system (lipoamide) | S(8)-aminomethyldihydrolipoamide + THF -> 5,10-methylenetetrahydrofolate + ammonium + dihydrolipoamide | mitochondrion | 1.4.4.2, 1.8.1.4, 2.1.2.10 | RHTO_02808 and RHTO_01709 and RHTO_07893 and RHTO_06925 | -
r_0503: glycine hydroxymethyltransferase | L-serine + THF <-> 5,10-methylenetetrahydrofolate + H2O + L-glycine | mitochondrion | 2.1.2.1 | RHTO_04131 | -
r_0501: glycine cleavage system | L-glycine + NAD + THF -> 5,10-methylenetetrahydrofolate + ammonium + CO2 + NADH | mitochondrion | 1.4.4.2, 1.8.1.4, 2.1.2.10 | RHTO_02808 and RHTO_01709 and RHTO_07893 and RHTO_06925 | -
r_0506: glycine-cleavage complex (lipoylprotein) | H+ + L-glycine + lipoylprotein -> CO2 + S(8)-aminomethyldihydrolipoylprotein | mitochondrion | 1.4.4.2, 1.8.1.4, 2.1.2.10 | RHTO_02808 and RHTO_01709 and RHTO_07893 and RHTO_06925 | -
r_0507: glycine-cleavage complex (lipoylprotein) | S(8)-aminomethyldihydrolipoylprotein + THF -> 5,10-methylenetetrahydrofolate + ammonium + dihydrolipoylprotein | mitochondrion | 1.4.4.2, 1.8.1.4, 2.1.2.10 | RHTO_02808 and RHTO_01709 and RHTO_07893 and RHTO_06925 | -
r_0508: glycine-cleavage complex (lipoylprotein) | dihydrolipoylprotein + NAD -> H+ + lipoylprotein + NADH | mitochondrion | 1.4.4.2, 1.8.1.4, 2.1.2.10 | RHTO_02808 and RHTO_01709 and RHTO_07893 and RHTO_06925 | -
r_1022: succinate-CoA ligase (ADP-forming) | ADP + phosphate + succinyl-CoA -> ATP + CoA + succinate | mitochondrion | 6.2.1.5 | RHTO_05264 and RHTO_01205 | -
r_1021: succinate dehydrogenase (ubiquinone-6) | succinate + ubiquinone-6 <-> fumarate + ubiquinol-6 | mitochondrion | 1.3.5.1 | RHTO_00723 and RHTO_05714 and RHTO_00534 and RHTO_06068 | -
r_0451: fumarase | fumarate + H2O <-> (S)-malate | mitochondrion | 4.2.1.2 | RHTO_05746 | -
r_0713: malate dehydrogenase | (S)-malate + NAD <-> H+ + NADH + oxaloacetate | mitochondrion | 1.1.1.37 | RHTO_03745 or RHTO_04363 | -
r_0028: 2-methylcitrate synthase | H2O + oxaloacetate + propionyl-CoA -> 2-methylcitrate + CoA + H+ | mitochondrion | 2.3.3.1 | RHTO_06406 or RHTO_06409 | -
r_1088: valine transaminase, mitochondiral | 2-oxoglutarate + L-valine <-> 3-methyl-2-oxobutanoate + L-glutamate | mitochondrion | 2.6.1.42 | RHTO_05760 or RHTO_08045 | -
r_0818: ornithine transacetylase | L-glutamate + N(2)-acetyl-L-ornithine -> N-acetyl-L-glutamate + ornithine | mitochondrion | 2.3.1.1, 2.3.1.35 | RHTO_05134 | -
r_1838: homocitrate synthase | 2-oxoglutarate + acetyl-CoA + H2O -> CoA + H+ + homocitrate | mitochondrion | 2.3.3.14 | RHTO_06979 | -
r_0027: 2-methylcitrate dehydratase | homocitrate <-> but-1-ene-1,2,4-tricarboxylic acid + H2O | mitochondrion | 4.2.1.36 | RHTO_05318 | -
r_0542: homoacontinate hydratase | but-1-ene-1,2,4-tricarboxylic acid + H2O <-> homoisocitrate | mitochondrion | 4.2.1.36 | RHTO_00539 or RHTO_05318 or RHTO_08030 | -
r_0545: homoisocitrate dehydrogenase | homoisocitrate + NAD -> 2-oxoadipic acid + CO2 + H+ + NADH | mitochondrion | 1.1.1.87 | RHTO_01289 or RHTO_01290 or RHTO_04315 or RHTO_06717 | -
r_2131: isocitrate dehydrogenase | isocitrate + NADP(+) -> 2-oxoglutarate + CO2 + NADPH | mitochondrion | 1.1.1.42 | RHTO_04315 | -
r_0178: aldehyde dehydrogenase (indole-3-acetaldehyde, NADP) | H2O + indol-3-ylacetaldehyde + NADP(+) -> 2 H+ + indole-3-acetate + NADPH | mitochondrion | 1.2.1.5 | RHTO_02062 or RHTO_04310 or RHTO_04425 or RHTO_05838 | -
r_0032: 3',5'-bisphosphate nucleotidase | adenosine 3',5'-bismonophosphate + H2O -> AMP + phosphate | cytoplasm | 3.1.3.7 | RHTO_03653 | -
r_0097: acetolactate synthase | H+ + 2 pyruvate -> 2-acetyllactic acid + CO2 | mitochondrion | 2.2.1.6 | (RHTO_03988 and RHTO_03298) or RHTO_03298 | -
r_0096: acetohydroxy acid isomeroreductase | 2-acetyllactic acid + H+ + NADPH -> (R)-2,3-dihydroxy-3-methylbutanoate + NADP(+) | mitochondrion | 1.1.1.86 | RHTO_04566 | -
r_0352: dihydroxy-acid dehydratase (2,3-dihydroxy-3-methylbutanoate) | (R)-2,3-dihydroxy-3-methylbutanoate -> 3-methyl-2-oxobutanoate + H2O | mitochondrion | 4.2.1.9 | RHTO_06694 or RHTO_08062 | -
r_0100: acetyl-CoA C-acyltransferase (palmitoyl-CoA) | 3-oxooctadecanoyl-CoA + CoA -> acetyl-CoA + palmitoyl-CoA | peroxisome | 2.3.1.16 | RHTO_00300 or RHTO_02848 or RHTO_07118 | -
r_0301: citrate synthase, peroxisomal | acetyl-CoA + H2O + oxaloacetate -> citrate + CoA + H+ | peroxisome | 2.3.3.16 | RHTO_06406 or RHTO_06409 | -
r_0101: acetyl-CoA C-acyltransferase (tetracosanoyl-CoA) | 3-oxohexacosanoyl-CoA + CoA -> acetyl-CoA + tetracosanoyl-CoA | peroxisome | 2.3.1.16 | RHTO_00300 or RHTO_02848 or RHTO_07118 | -
r_0102: acetyl-CoA C-acyltransferase (myristoyl-CoA) | 3-oxopalmitoyl-CoA + CoA -> acetyl-CoA + myristoyl-CoA | peroxisome | 2.3.1.16 | RHTO_00300 or RHTO_02848 or RHTO_07118 | -
r_0105: acetyl-CoA C-acyltransferase (lauroyl-CoA) | 3-oxotetradecanoyl-CoA + CoA -> acetyl-CoA + lauroyl-CoA | peroxisome | 2.3.1.16 | RHTO_00300 or RHTO_02848 or RHTO_07118 | -
r_0106: acetyl-CoA C-acyltransferase (octanoyl-CoA) | 3-oxodecanoyl-CoA + CoA -> acetyl-CoA + octanoyl-CoA | peroxisome | 2.3.1.16 | RHTO_00300 or RHTO_02848 or RHTO_07118 | -
r_0107: acetyl-CoA C-acyltransferase (decanoyl-CoA) | 3-oxolauroyl-CoA + CoA -> acetyl-CoA + decanoyl-CoA | peroxisome | 2.3.1.16 | RHTO_00300 or RHTO_02848 or RHTO_07118 | -
r_0114: acetyl-CoA synthetase nuclear | acetate + ATP + CoA -> acetyl-CoA + AMP + diphosphate | nucleus | 6.2.1.1 | RHTO_08027 | -
r_0543: homocitrate synthase | 2-oxoglutarate + acetyl-CoA + H2O -> CoA + H+ + homocitrate | nucleus | 2.3.3.14 | RHTO_06979 | -
r_0143: adenosine monophosphate deaminase | AMP + H+ + H2O -> ammonium + IMP | cytoplasm | 3.5.4.6 | RHTO_00810 | -
r_0148: adenylate kinase | AMP + ATP -> 2 ADP | cytoplasm | 2.7.4.3 | RHTO_02749 or RHTO_03117 or RHTO_04701 | -
r_0149: adenylate kinase | AMP + ATP -> 2 ADP | mitochondrion | 2.7.4.10 | RHTO_02749 or RHTO_03117 | -
r_0150: adenylate kinase (GTP) | AMP + GTP <-> ADP + GDP | mitochondrion | 2.7.4.10 | RHTO_02749 or RHTO_03117 | -
r_0152: adenylosuccinate lyase | adenylo-succinate <-> AMP + fumarate | cytoplasm | 4.3.2.2 | RHTO_00111 | -
r_0207: argininosuccinate lyase | (N(omega)-L-arginino)succinic acid <-> fumarate + L-arginine | cytoplasm | 4.3.2.1 | RHTO_00558 | -
r_0452: fumarase, cytoplasmic | fumarate + H2O <-> (S)-malate | cytoplasm | 4.2.1.2 | RHTO_05746 | -
r_0206: arginase | H2O + L-arginine -> ornithine + urea | cytoplasm | 3.5.3.1 | RHTO_05160 | -
r_0816: ornithine carbamoyltransferase | carbamoyl phosphate + ornithine -> H+ + L-citrulline + phosphate | cytoplasm | 2.1.3.3 | RHTO_06326 | -
r_0208: argininosuccinate synthase | ATP + L-aspartate + L-citrulline <-> (N(omega)-L-arginino)succinic acid + AMP + diphosphate + H+ | cytoplasm | 6.3.4.5 | RHTO_05147 | -
r_0817: ornithine decarboxylase | H+ + ornithine -> CO2 + putrescine | cytoplasm | 4.1.1.17 | RHTO_05034 | -
r_0165: mitochondrial alcohol dehydrogenase | acetaldehyde + H+ + NADH -> ethanol + NAD | mitochondrion | 1.1.1.1 | RHTO_03062 or RHTO_03098 or RHTO_04708 | -
r_0167: aldehyde dehydrogenase (2-methylbutanol, NAD) | 2-methylbutanal + H+ + NADH -> 2-methylbutanol + NAD | mitochondrion | 1.1.1.1 | RHTO_03062 or RHTO_03098 or RHTO_04708 | -
r_0169: aldehyde dehydrogenase (2-phenylethanol, NAD) | H+ + NADH + phenylacetaldehyde -> 2-phenylethanol + NAD | cytoplasm | 1.1.1.-, 1.1.1.1, 1.1.1.284 | RHTO_03062 or RHTO_03098 or RHTO_03559 | -
r_0170: aldehyde dehydrogenase (2-phenylethanol, NAD) | H+ + NADH + phenylacetaldehyde -> 2-phenylethanol + NAD | mitochondrion | 1.1.1.1 | RHTO_03062 or RHTO_03098 or RHTO_04708 | -
r_0171: aldehyde dehydrogenase (2-phenylethanol, NADP) | H+ + NADPH + phenylacetaldehyde -> 2-phenylethanol + NADP(+) | cytoplasm | 1.1.1.2 | RHTO_01922 or RHTO_01930 or RHTO_07249 or RHTO_07889 | -
r_0174: aldehyde dehydrogenase (acetylaldehyde, NAD) | acetaldehyde + H2O + NAD -> acetate + 2 H+ + NADH | mitochondrion | 1.2.1.5 | RHTO_02062 or RHTO_04310 or RHTO_04425 or RHTO_05838 | -
r_0176: aldehyde dehydrogenase (indole-3-acetaldehyde, NAD) | H2O + indol-3-ylacetaldehyde + NAD -> 2 H+ + indole-3-acetate + NADH | mitochondrion | 1.2.1.5 | RHTO_02062 or RHTO_04310 or RHTO_04425 or RHTO_05838 | -
r_0180: aldehyde dehydrogenase (isoamyl alcohol, NAD) | 3-methylbutanal + H+ + NADH -> isoamylol + NAD | mitochondrion | 1.1.1.1 | RHTO_03062 or RHTO_03098 or RHTO_04708 | -
r_0183: aldehyde dehydrogenase (isobutyl alcohol, NAD) | H+ + isobutyraldehyde + NADH -> isobutanol + NAD | mitochondrion | 1.1.1.1 | RHTO_03062 or RHTO_03098 or RHTO_04708 | -
r_0187: aldehyde dehydrogenase (tryptophol, NAD) | H+ + indol-3-ylacetaldehyde + NADH -> NAD + tryptophol | mitochondrion | 1.1.1.1 | RHTO_03062 or RHTO_03098 or RHTO_04708 | -
r_0201: Aminobutyraldehyde dehydrogenase | 4-aminobutanal + H2O + NAD -> gamma-aminobutyrate + 2 H+ + NADH | mitochondrion | 1.2.1.5 | RHTO_02062 or RHTO_04310 or RHTO_04425 or RHTO_05838 | -
r_0215: aspartate kinase | ATP + L-aspartate -> 4-phospho-L-aspartate + ADP | cytoplasm | 2.7.2.4 | RHTO_08097 | -
r_0219: aspartate-semialdehyde dehydrogenase | 4-phospho-L-aspartate + H+ + NADPH -> L-aspartate 4-semialdehyde + NADP(+) + phosphate | cytoplasm | 1.2.1.11 | RHTO_06811 | -
r_0546: homoserine dehydrogenase (NADH) | H+ + L-aspartate 4-semialdehyde + NADH -> L-homoserine + NAD | cytoplasm | 1.1.1.3 | RHTO_05602 or RHTO_05802 | -
r_0547: homoserine dehydrogenase (NADP) | H+ + L-aspartate 4-semialdehyde + NADPH -> L-homoserine + NADP(+) | cytoplasm | 1.1.1.3 | RHTO_05602 or RHTO_05802 | -
r_0244: C-s24 sterol reductase | ergosta-5,7,22,24(28)-tetraen-3beta-ol + H+ + NADPH -> ergosterol + NADP(+) | endoplasmic reticulum | 1.3.1.71 | RHTO_07628 | -
r_0255: catalase | 2 hydrogen peroxide -> 2 H2O + oxygen | cytoplasm | 1.11.1.6 | RHTO_01370 | -
r_0256: catalase | 2 hydrogen peroxide -> 2 H2O + oxygen | peroxisome | 1.11.1.6 | RHTO_01370 or RHTO_02929 | -
r_0303: citrate to cis-aconitate(3-), cytoplasmic | citrate <-> cis-aconitate + H2O | cytoplasm | 4.2.1.3 | RHTO_00539 or RHTO_08030 | -
r_2305: cis-aconitate(3-) to isocitrate | cis-aconitate + H2O <-> isocitrate | cytoplasm | 4.2.1.3 | RHTO_00539 or RHTO_08030 | -
r_0312: cysteine synthase | hydrogen sulfide + O-acetyl-L-serine -> acetate + H+ + L-cysteine | cytoplasm | 2.5.1.47, 2.5.1.49 | RHTO_02616 | -
r_0443: formaldehyde dehydrogenase | formaldehyde + glutathione + NAD -> H+ + NADH + S-formylglutathione | cytoplasm | 1.1.1.-, 1.1.1.1, 1.1.1.284 | RHTO_03559 | -
r_0533: hexokinase (D-fructose:ATP) | ATP + D-fructose -> ADP + D-fructose 6-phosphate + H+ | cytoplasm | 2.7.1.1 | RHTO_06072 or RHTO_06870 | -
r_0534: hexokinase (D-glucose:ATP) | ATP + D-glucose -> ADP + D-glucose 6-phosphate + H+ | cytoplasm | 2.7.1.1, 2.7.1.2 | RHTO_06072 or RHTO_06870 | -
r_0758: myo-inositol-1-phosphate synthase | D-glucose 6-phosphate -> 1D-myo-inositol 1-phosphate | cytoplasm | 5.5.1.4 | RHTO_06468 | -
r_0888: phosphoglucomutase | D-glucose 6-phosphate <-> D-glucose 1-phosphate | cytoplasm | 5.4.2.2 | RHTO_07820 | -
r_1084: UTP-glucose-1-phosphate uridylyltransferase | D-glucose 1-phosphate + H+ + UTP <-> diphosphate + UDP-D-glucose | cytoplasm | 2.7.7.9 | RHTO_06551 | -
r_1070: UDPglucose 4-epimerase | UDP-D-glucose <-> UDP-D-galactose | cytoplasm | 5.1.3.2, 5.1.3.3 | RHTO_00391 or RHTO_03041 | -
r_0535: hexokinase (D-mannose:ATP) | ATP + D-mannose -> ADP + D-mannose 6-phosphate + H+ | cytoplasm | 2.7.1.1 | RHTO_06072 or RHTO_06870 | -
r_0902: phosphomannomutase | D-mannose 1-phosphate <-> D-mannose 6-phosphate | cytoplasm | 5.4.2.8 | RHTO_04193 | -
r_0661: isocitrate dehydrogenase (NADP+), peroxisomal | isocitrate + NADP(+) -> 2-oxoglutarate + CO2 + NADPH | peroxisome | 1.1.1.42 | RHTO_04315 | -
r_0218: aspartate transaminase | 2-oxoglutarate + L-aspartate <-> L-glutamate + oxaloacetate | peroxisome | 2.6.1.1 | RHTO_00425 or RHTO_01027 | -
r_1065: tyrosine transaminase | 3-(4-hydroxyphenyl)pyruvate + L-glutamate -> 2-oxoglutarate + L-tyrosine | peroxisome | 2.6.1.1 | RHTO_00425 or RHTO_01027 | -
r_0683: L-erythro-4-hydroxyglutamate:2-oxoglutarate aminotransferase | 2-oxoglutarate + erythro-4-hydroxy-L-glutamic acid -> 4-hydroxy-2-oxoglutarate + L-glutamate | peroxisome | 2.6.1.1 | RHTO_00425 or RHTO_01027 | -
r_0715: malate dehydrogenase, peroxisomal | (S)-malate + NAD <-> H+ + NADH + oxaloacetate | peroxisome | 1.1.1.37 | RHTO_03745 or RHTO_04363 | -
r_0668: itaconate-CoA ligase (ADP-forming) | ATP + CoA + itaconate <-> ADP + itaconyl-CoA + phosphate | mitochondrion | 6.2.1.5 | RHTO_05264 and RHTO_01205 | -
r_0675: L-allo-threonine aldolase | L-allothreonine -> acetaldehyde + L-glycine | cytoplasm | 4.1.2.48 | RHTO_04175 or RHTO_05159 | -
r_0687: L-hydroxyproline reductase (NADP) | 1-pyrroline-3-hydroxy-5-carboxylic acid + 2 H+ + NADPH -> L-proline + NADP(+) | cytoplasm | 1.5.1.2 | RHTO_04419 | -
r_0692: L-threonine deaminase | L-threonine -> 2-oxobutanoate + ammonium | cytoplasm | 4.3.1.17, 4.3.1.19 | RHTO_04169 | -
r_0693: L-threonine deaminase | L-threonine -> 2-oxobutanoate + ammonium | mitochondrion | 4.3.1.19 | RHTO_06004 | -
r_0016: 2-aceto-2-hydroxybutanoate synthase | 2-oxobutanoate + H+ + pyruvate -> (S)-2-acetyl-2-hydroxybutanoate + CO2 | mitochondrion | 2.2.1.6 | (RHTO_03988 and RHTO_03298) or RHTO_03298 | -
r_0669: ketol-acid reductoisomerase (2-aceto-2-hydroxybutanoate) | (S)-2-acetyl-2-hydroxybutanoate + H+ + NADPH -> (2R,3R)-2,3-dihydroxy-3-methylpentanoate + NADP(+) | mitochondrion | 1.1.1.86 | RHTO_04566 | -
r_0353: dihydroxy-acid dehydratase (2,3-dihydroxy-3-methylpentanoate) | (2R,3R)-2,3-dihydroxy-3-methylpentanoate -> (S)-3-methyl-2-oxopentanoate + H2O | mitochondrion | 4.2.1.9 | RHTO_06694 or RHTO_08062 | -
r_0698: lanosterol synthase | (S)-2,3-epoxysqualene -> lanosterol | cytoplasm | 5.4.99.7 | RHTO_04192 | -
r_0317: cytochrome P450 lanosterol 14-alpha-demethylase (NADP) | 2 H+ + lanosterol + 3 NADPH + 3 oxygen -> 4,4-dimethyl-5alpha-cholesta-8,14,24-trien-3beta-ol + formate + 4 H2O + 3 NADP(+) | cytoplasm | 1.14.13.70, 1.6.2.4 | RHTO_03865 and RHTO_06309 | -
r_0231: C-14 sterol reductase | 4,4-dimethyl-5alpha-cholesta-8,14,24-trien-3beta-ol + H+ + NADPH -> 14-demethyllanosterol + NADP(+) | cytoplasm | 1.3.1.70 | RHTO_02033 | -
r_0241: C-4 sterol methyl oxidase (4,4-dimethylzymosterol) | 14-demethyllanosterol + 3 H+ + 3 NADPH + 3 oxygen -> 4beta-methylzymosterol-4alpha-carboxylic acid + 4 H2O + 3 NADP(+) | cytoplasm | 1.14.13.72 | RHTO_02642 | -
r_0235: C-3 sterol dehydrogenase (4-methylzymosterol) | 4beta-methylzymosterol-4alpha-carboxylic acid + NAD -> 3-dehydro-4-methylzymosterol + CO2 + H+ + NADH | cytoplasm | 1.1.1.170 | RHTO_01752 or RHTO_05176 | -
r_0236: C-3 sterol keto reductase (4-methylzymosterol) | 3-dehydro-4-methylzymosterol + H+ + NADPH -> 4alpha-methylzymosterol + NADP(+) | cytoplasm | 1.1.1.270 | RHTO_07171 | -
r_0238: C-4 methyl sterol oxidase | 4alpha-methylzymosterol + H+ + NADPH + oxygen -> H2O + NADP(+) + zymosterol intermediate 1a | cytoplasm | 1.14.13.72 | RHTO_02642 | -
r_0239: C-4 methyl sterol oxidase | H+ + NADPH + oxygen + zymosterol intermediate 1a -> 2 H2O + NADP(+) + zymosterol intermediate 1b | cytoplasm | 1.14.13.72 | RHTO_02642 | -
r_0240: C-4 methyl sterol oxidase | H+ + NADPH + oxygen + zymosterol intermediate 1b -> H2O + NADP(+) + zymosterol intermediate 1c | cytoplasm | 1.14.13.72 | RHTO_02642 | -
r_0796: nucleoside diphosphate kinase | ATP + dADP -> ADP + dATP | cytoplasm | 2.7.4.6 | RHTO_03292 | -
r_0797: nucleoside diphosphate kinase | ATP + dCDP -> ADP + dCTP | cytoplasm | 2.7.4.6 | RHTO_03292 | -
r_0798: nucleoside diphosphate kinase | ATP + dGDP -> ADP + dGTP | cytoplasm | 2.7.4.6 | RHTO_03292 | -
r_0799: nucleoside diphosphate kinase | ATP + dTDP -> ADP + dTTP | cytoplasm | 2.7.4.6 | RHTO_03292 | -
r_0800: nucleoside diphosphate kinase | ATP + GDP -> ADP + GTP | cytoplasm | 2.7.4.6 | RHTO_03292 | -
r_0801: nucleoside diphosphate kinase | ATP + IDP -> ADP + ITP | cytoplasm | 2.7.4.6 | RHTO_03292 | -
r_0802: nucleoside diphosphate kinase | ATP + dIDP <-> ADP + dITP | cytoplasm | 2.7.4.6 | RHTO_03292 | -
r_0803: nucleoside diphosphate kinase | ATP + dUDP <-> ADP + dUTP | cytoplasm | 2.7.4.6 | RHTO_03292 | -
r_0811: nucleoside-diphosphate kinase (ATP:UDP) | ATP + UDP -> ADP + UTP | cytoplasm | 2.7.4.6 | RHTO_03292 | -
r_1069: UDP-N-acetylglucosamine diphosphorylase | H+ + N-acetyl-alpha-D-glucosamine 1-phosphate + UTP <-> diphosphate + UDP-N-acetyl-alpha-D-glucosamine | cytoplasm | 2.7.7.23 | RHTO_00287 | -
r_0882: phosphoacetylglucosamine mutase | N-acetyl-D-glucosamine 6-phosphate <-> N-acetyl-alpha-D-glucosamine 1-phosphate | cytoplasm | 5.4.2.3 | RHTO_01639 | -
r_0908: phosphoribosyl amino imidazolesuccinocarbozamide synthetase | ATP + L-aspartate + phosphoribosyl-carboxy-aminoimidazole -> 5'-phosphoribosyl-4-(N-succinocarboxamide)-5-aminoimidazole + ADP + H+ + phosphate | cytoplasm | 6.3.2.6 | RHTO_04173 | -
r_0151: adenylosuccinate lyase (AICAR) | 5'-phosphoribosyl-4-(N-succinocarboxamide)-5-aminoimidazole -> AICAR + fumarate | cytoplasm | 4.3.2.2 | RHTO_00111 | -
r_0957: pyrroline-5-carboxylate reductase | 1-pyrroline-5-carboxylate + 2 H+ + NADPH -> L-proline + NADP(+) | cytoplasm | 1.5.1.2 | RHTO_04419 | -
r_0961: pyruvate dehydrogenase | CoA + NAD + pyruvate -> acetyl-CoA + CO2 + NADH | mitochondrion | 1.2.4.1, 1.8.1.4, 2.3.1.12 | (RHTO_07250 and RHTO_01852 and RHTO_07893 and RHTO_01754 and RHTO_03543) or RHTO_03059 | -
r_1010: squalene epoxidase (NAD) | H+ + NADH + oxygen + squalene -> (S)-2,3-epoxysqualene + H2O + NAD | endoplasmic reticulum | 1.14.14.17 | RHTO_01745 | -
r_1011: squalene epoxidase (NADP) | H+ + NADPH + oxygen + squalene -> (S)-2,3-epoxysqualene + H2O + NADP(+) | endoplasmic reticulum | 1.14.14.17 | RHTO_01745 | -
r_1025: sulfate adenylyltransferase | ATP + H+ + sulphate -> 5'-adenylyl sulfate + diphosphate | cytoplasm | 2.7.7.4 | RHTO_04408 | -
r_1030: tetrahydrofolate aminomethyltransferase | 5,10-methenyl-THF + H2O -> 5-formyltetrahydrofolic acid + H+ | mitochondrion | 1.4.4.2, 1.8.1.4, 2.1.2.10 | RHTO_02808 and RHTO_01709 and RHTO_07893 and RHTO_06925 | -
r_1040: threonine aldolase | L-threonine -> acetaldehyde + L-glycine | cytoplasm | 4.1.2.48 | RHTO_04175 or RHTO_05159 | -
r_2283: acetyl-CoA C-acyltransferase (acetyl-CoA) | CoA + acetoacetyl-CoA -> 2 acetyl-CoA | peroxisome | 2.3.1.16 | RHTO_00300 or RHTO_02848 or RHTO_07118 | -
r_2284: acetyl-CoA C-acyltransferase (butanoyl-CoA) | CoA + 3-oxohexanoyl-CoA -> acetyl-CoA + butanoyl-CoA | peroxisome | 2.3.1.16 | RHTO_00300 or RHTO_02848 or RHTO_07118 | -
r_2285: acetyl-CoA C-acyltransferase (hexanoyl-CoA) | CoA + 3-oxooctanoyl-CoA -> acetyl-CoA + hexanoyl-CoA | peroxisome | 2.3.1.16 | RHTO_00300 or RHTO_02848 or RHTO_07118 | -
r_2286: acetyl-CoA C-acyltransferase (stearoyl-CoA) | CoA + 3-oxoicosanoyl-CoA -> acetyl-CoA + stearoyl-CoA | peroxisome | 2.3.1.16 | RHTO_00300 or RHTO_02848 or RHTO_07118 | -
r_2287: acetyl-CoA C-acyltransferase (icosanoyl-CoA) | CoA + 3-oxodocosanoyl-CoA -> acetyl-CoA + icosanoyl-CoA | peroxisome | 2.3.1.16 | RHTO_00300 or RHTO_02848 or RHTO_07118 | -
r_2288: acetyl-CoA C-acyltransferase (docosanoyl-CoA) | CoA + 3-oxotetracosanoyl-CoA -> acetyl-CoA + docosanoyl-CoA | peroxisome | 2.3.1.16 | RHTO_00300 or RHTO_02848 or RHTO_07118 | -
r_2289: acetyl-CoA C-acyltransferase (cis-tetradec-7-enoyl-CoA) | CoA + 3-oxo-cis-hexadec-9-enoyl-CoA -> acetyl-CoA + cis-tetradec-7-enoyl-CoA | peroxisome | 2.3.1.16 | RHTO_00300 or RHTO_02848 or RHTO_07118 | -
r_2290: acetyl-CoA C-acyltransferase (cis-dodec-5-enoyl-CoA) | CoA + 3-oxo-cis-tetradec-7-enoyl-CoA -> acetyl-CoA + cis-dodec-5-enoyl-CoA | peroxisome | 2.3.1.16 | RHTO_00300 or RHTO_02848 or RHTO_07118 | -
r_2291: acetyl-CoA C-acyltransferase (cis-dec-3-enoyl-CoA) | CoA + 3-oxo-cis-dodec-5-enoyl-CoA -> acetyl-CoA + cis-dec-3-enoyl-CoA | peroxisome | 2.3.1.16 | RHTO_00300 or RHTO_02848 or RHTO_07118 | -
r_2292: acetyl-CoA C-acyltransferase (cis-hexadec-7-enoyl-CoA) | CoA + 3-oxo-cis-octadec-9-enoyl-CoA -> acetyl-CoA + cis-hexadec-7-enoyl-CoA | peroxisome | 2.3.1.16 | RHTO_00300 or RHTO_02848 or RHTO_07118 | -
r_2293: acetyl-CoA C-acyltransferase (cis-tetradec-5-enoyl-CoA) | CoA + 3-oxo-cis-hexadec-7-enoyl-CoA -> acetyl-CoA + cis-tetradec-5-enoyl-CoA | peroxisome | 2.3.1.16 | RHTO_00300 or RHTO_02848 or RHTO_07118 | -
r_2294: acetyl-CoA C-acyltransferase (cis-dodec-3-enoyl-CoA) | CoA + 3-oxo-cis-tetradec-5-enoyl-CoA -> acetyl-CoA + cis-dodec-3-enoyl-CoA | peroxisome | 2.3.1.16 | RHTO_00300 or RHTO_02848 or RHTO_07118 | -